RHEA:86083: (9Z)-17-[(O-beta-D-glucosyl-(1->2)-beta-D-glucosyl)oxy]-octadecenoate-beta-D-glucosyl-(1->2)-beta-D-glucoside = (9Z)-17-[(beta-D-glucosyl-(1->2)-beta-D-glucosyl)oxy]-octadec-9-eno-1,4''-lactone + beta-sophorose

Left side:
- (9Z)-17-[(O-beta-D-glucosyl-(1->2)-beta-D-glucosyl)oxy]-octadecenoate-beta-D-glucosyl-(1->2)-beta-D-glucoside [17-[(O-β-D-glucosyl-(1→2)-β-D-glucosyl)oxy]-oleate-β-D-glucosyl-(1→2)-β-D-glucoside]: CHEBI:235371; formula C42H74O23, charge 0; SMILES CC(CCCCCC/C=C\CCCCCCCC(=O)O[C@H]1O[C@H](CO)[C@@H](O)[C@H](O)[C@H]1O[C@@H]1O[C@H](CO)[C@@H](O)[C@H](O)[C@H]1O)O[C@@H]1O[C@H](CO)[C@@H](O)[C@H](O)[C@H]1O[C@@H]1O[C@H](CO)[C@@H](O)[C@H](O)[C@H]1O
Right side:
- (9Z)-17-[(beta-D-glucosyl-(1->2)-beta-D-glucosyl)oxy]-octadec-9-eno-1,4''-lactone [17-[(O-β-D-glucosyl-(1→2)-β-D-glucosyl)oxy]-oleo-1,4''-lactone]: CHEBI:235372; formula C30H52O12, charge 0; SMILES CC1CCCCCC/C=C\CCCCCCCC(=O)O[C@H]2[C@H](O)[C@@H](O)[C@H](O[C@H]3[C@H](O1)O[C@H](CO)[C@@H](O)[C@@H]3O)O[C@@H]2CO
- beta-sophorose: CHEBI:167474; formula C12H22O11, charge 0; SMILES OC[C@H]1O[C@@H](O[C@@H]2[C@@H](O)[C@H](O)[C@@H](CO)O[C@H]2O)[C@H](O)[C@@H](O)[C@@H]1O
Reaction SMILES (left to right): CC(CCCCCC/C=C\CCCCCCCC(=O)O[C@H]1O[C@H](CO)[C@@H](O)[C@H](O)[C@H]1O[C@@H]1O[C@H](CO)[C@@H](O)[C@H](O)[C@H]1O)O[C@@H]1O[C@H](CO)[C@@H](O)[C@H](O)[C@H]1O[C@@H]1O[C@H](CO)[C@@H](O)[C@H](O)[C@H]1O>>CC1CCCCCC/C=C\CCCCCCCC(=O)O[C@H]2[C@H](O)[C@@H](O)[C@H](O[C@H]3[C@H](O1)O[C@H](CO)[C@@H](O)[C@@H]3O)O[C@@H]2CO.OC[C@H]1O[C@@H](O[C@@H]2[C@@H](O)[C@H](O)[C@@H](CO)O[C@H]2O)[C@H](O)[C@@H](O)[C@@H]1O
Status: approved, chemically balanced.

Enzymes curated in Swiss-Prot (1 proteins, 1 organisms):
- Starmerella bombicola (Yeast) (Candida bombicola): sble, Sophorolipid transesterase (S5ZJC7; physiological direction left-to-right; experimental; PMID:38937850, PMID:39143561)

Literature: PMID:38937850
